Organism: Escherichia coli K-12 MG1655
Location: Cell inner membrane; Multi-pass membrane protein
General function: Involved in transporter activity
Specific function: Part of a binding-protein-dependent transport system for taurine. Probably responsible for the translocation of the substrate across the membrane

Reactions
Taurine + Adenosine triphosphate + Water => Taurine + Adenosine diphosphate + Phosphate + Hydrogen ion + ADP

Metabolites
Adenosine triphosphate; ADP; Butanesulfonate; Hydrogen ion; Isethionic acid; Phosphate; Taurine; Water

Gene Ontology
Component: cell part; membrane
Function: transporter activity
Process: establishment of localization; transport

References
PMID 9278503, PMID 15919996, PMID 16738553, PMID 8808933

Protein: Taurine transport system permease protein tauC (tauC, b0367, UniProt Q47539)